Curated chemical-gene interactions, Comparative Toxicogenomics Database
Organism: Sarcoptes scabiei

Effects on cell and tissue processes:
- the compound results in decreased glutathione transferase activity (PMID 19125173)
- [the compound results in decreased glutathione transferase activity] which results in increased susceptibility to Permethrin (PMID 19125173)
- the compound affects response to pyrethroid (PMID 19125173)

Compound: diethyl maleate (MeSH C014476)
